MNXR94718: 23cAMP transport via diffusion (extracellular to periplasm)

Reaction: 2',3'-cyclophospho-AMP [side 1] = 2',3'-cyclophospho-AMP [side 2]
Mass and charge balanced. Transport between compartments.

The same reaction in each source database:
- BiGG 23CAMPtex (23cAMP transport via diffusion (extracellular to periplasm)): 2',3'-Cyclic AMP [periplasm] = 2',3'-Cyclic AMP [extracellular]
- BiGG EX_23camp_e (2',3'-Cyclic AMP exchange): 2',3'-Cyclic AMP [model boundary] = 2',3'-Cyclic AMP [extracellular]
- ModelSEED rxn07925 (23cAMP transport via diffusion (extracellular to periplasm); 23CAMPtex; 23cAMP transport via diffusion): 2',3'-Cyclic AMP [inside] = 2',3'-Cyclic AMP [outside]
